tipepidine
Homo sapiens, Comparative Toxicogenomics Database, MeSH C028458

Tipepidine results in decreased activity of protein:
- KCNH2 (PMID 28551711)
